Originally the tldE (pmbA) and tldD E.coli mutants were isolated as being resistant to CcdB, a natural poison of gyrase encoded by the CcdA/CcdB poison-antidote system of plasmid F (Murayama, et al., 1996). In addition, the TldE/PmbA protein was implicated in proteolytic maturation of Microcin B17 - a peptide antibiotic produced by Escherichia coli strains carrying the pMccB17 plasmid (Rodriguez-Sainz et al., 1990). The Microcin B17 action mechanism is believed to be similar to that of synthetic quinolones and the bacterial poison CcdB. This led to the idea that TldD and TldE could regulate gyrase function.

However, (Allali et al., 2002) have demonstrated that TldD and TldE proteins form a proteolytically active complex, which acts on antidote CcdA and on pro-MccB17. They have also hypothesized that CcdA and pro-MccB17 were not the only (not the main?) substrates for TldD/TldE protease. This idea was based in part on the phylogenic distribution of the TldD and TldE proteins, which have homologs in genomes of many eubacteria and archaebacteria (including those that do not encode a CcdA/CcdB system or biosynthesis of Microcin B17), suggesting a broader physiological role.

No sequence homology is detectable between pro-MccB17 and CcdA, but their common feature could be a lack of structure. Therefore, (Allali et al., 2002) suggested that TldD and TldE could participate directly or indirectly in biodegradation of unstructured polypeptides. Further experiments will be needed to unravel the physiological role and substrates of these proteins and the way they function.

References

Allali N, Afif H, Couturier M, Van Melderen L. The highly conserved TldD and TldE proteins of Escherichia coli are involved in microcin B17 processing and in CcdA degradation. From: J Bacteriol. 2002 Jun;184(12):3224-31.

Rodriguez-Sainz, M. C., C. Hernandez-Chico, and F. Moreno. 1990. Molec-
ular characterization of pmbA, an Escherichia coli chromosomal gene re-
quired for the production of the antibiotic peptide MccB17. Mol. Microbiol.
4:19211932.

Murayama, N., H. Shimizu, S. Takiguchi, Y. Baba, H. Amino, T. Horiuchi, K. Sekimizu, and T. Miki. 1996. Evidence for involvement of Escherichia coli genes pmbA, csrA and a previously unrecognized gene, tldD, in the control of DNA gyrase by letD (ccdB) of sex factor F. J. Mol. Biol. 256:483502.

Literature:
The highly conserved TldD and TldE proteins of Escherichia coli are involved in microcin B17 processing and in CcdA degradation. Allali N Journal of bacteriology 2002 Jun, PMID 12029038

These are the curators' notes on the SEED subsystem Putative TldE-TldD proteolytic complex.